1-(3,4-dihydroxyphenyl)-3-(2-methoxyphenyl)prop-2-en-1-one
Rattus norvegicus, Comparative Toxicogenomics Database, MeSH C000603962

Effects on cell and tissue processes:
- 1-(3,4-dihydroxyphenyl)-3-(2-methoxyphenyl)prop-2-en-1-one inhibits the reaction [[Oxygen deficiency co-treated with Blood Glucose deficiency] results in increased positive regulation of macrophage chemotaxis], in Retina (PMID 28063877)
- 1-(3,4-dihydroxyphenyl)-3-(2-methoxyphenyl)prop-2-en-1-one inhibits the reaction [[Oxygen deficiency co-treated with Blood Glucose deficiency] results in increased positive regulation of neuron apoptotic process], in Retinal Ganglion Cells (PMID 28063877)
